Thiamine diphosphate biosynthesis in Brevibacillus brevis (strain 47 / JCM 6285 / NBRC 100599)

Class: Cofactor biosynthesis

Member: Probable tRNA sulfurtransferase, gene thiI (BBR47_41140), UniProt C0ZH32, EC 2.8.1.4
  [ThiI sulfur-carrier protein]-S-sulfanyl-L-cysteine + a uridine in tRNA + 2 reduced [2Fe-2S]-[ferredoxin] + ATP + H(+) = [ThiI sulfur-carrier protein]-L-cysteine + a 4-thiouridine in tRNA + 2 oxidized [2Fe-2S]-[ferredoxin] + AMP + diphosphate [RHEA:24176]
  [ThiS sulfur-carrier protein]-C-terminal Gly-Gly-AMP + S-sulfanyl-L-cysteinyl-[cysteine desulfurase] + AH2 = [ThiS sulfur-carrier protein]-C-terminal-Gly-aminoethanethioate + L-cysteinyl-[cysteine desulfurase] + A + AMP + 2 H(+) [RHEA:43340]
  Location: Cytoplasm
  Function: Catalyzes the ATP-dependent transfer of a sulfur to tRNA to produce 4-thiouridine in position 8 of tRNAs, which functions as a near-UV photosensor. Also catalyzes the transfer of sulfur to the sulfur carrier protein ThiS, forming ThiS-thiocarboxylate. This is a step in the synthesis of thiazole, in the thiamine biosynthesis pathway. The sulfur is donated as persulfide by IscS.
  Evidence for the pathway: by sequence model

Sub-pathway: 4-methyl-5-(2-phosphoethyl)-thiazole from 5-(2-hydroxyethyl)-4-methylthiazole
Step 1 of 1: Hydroxyethylthiazole kinase, gene thiM (BBR47_39270), UniProt C0ZGJ5, EC 2.7.1.50
  5-(2-hydroxyethyl)-4-methylthiazole + ATP = 4-methyl-5-(2-phosphooxyethyl)-thiazole + ADP + H(+) [RHEA:24212]
  Cofactors: Mg(2+)
  Evidence for the pathway: by sequence model
